EC 1.4.3.4: monoamine oxidase (BRENDA) (part 27 of 32)

Variants (continued):
- Y435F (kcat/KM for benzylamine is 21.3fold lower than wild-type value, kcat/KM for p-trifluoromethyl-benzylamine is 40fold lower than wild-type value, kcat/KM for p-nitrobenzylamine is 4.1fold lower than wild-type value, kcat/KM for phenylethylamine is 35.9fold lower than wild-type value, kcat/KM for p-nitrophenylethylamine is 8.3fold lower than wild-type value); Homo sapiens [Li 2006]
- Y435H (kcat/KM for benzylamine is 120fold lower than wild-type value, kcat/KM for p-trifluoromethyl-benzylamine is 13fold lower than wild-type value, kcat/KM for p-nitrobenzylamine is 4.4fold lower than wild-type value, kcat/KM for phenylethylamine is 1037fold lower than wild-type value, kcat/KM for p-nitrophenylethylamine is 45.2 fold lower than wild-type value); Homo sapiens [Li 2006]
- Y435L (kcat/KM for benzylamine is 128fold lower than wild-type value, kcat/KM for p-trifluoromethyl-benzylamine is 58fold lower than wild-type value, kcat/KM for phenylethylamine is 15.2fold lower than wild-type value, kcat/KM for p-nitrophenylethylamine is 2.7fold lower than wild-type value); Homo sapiens [Li 2006]
- Y435S (no activity with phenylethylamine); Homo sapiens [Geha 2002]
- Y435W (kcat/KM for benzylamine is 9524fold lower than wild-type value, kcat/KM for phenylethylamine is 13889fold lower than wild-type value, kcat/KM for p-nitrophenylethylamine is 23fold lower than wild-type value); Homo sapiens [Li 2006]
- Y444F (activity with serotonin is too low to determine Km-value, 15.8fold increase in IC50-value for clorgyline, 10.4fold increase in IC50-value for deprenyl); Homo sapiens [Geha 2002]
- Y444F (mutation alters the substrate specificity, that depends on the size of the aromatic ring and on the length of the alkyl side chain of various substrate analogues); Homo sapiens [Nandigama 2001]
- Y444S (no detectable activity with serotonin); Homo sapiens [Geha 2002]

Subunits:
- MAO A three-dimensional structure, overview; Rattus norvegicus [Edmondson 2009]
- MAO-B and MAO-A three-dimensional structures, overview; Homo sapiens [Edmondson 2009]
- domain structure, overview; Cyprinus carpio [Sugimoto 2010]
- isozyme active site structures, overview; Homo sapiens [Gooden 2008]
- no role of the Glu-X-Lys motif in stabilizing dimeric structures of MAOs, three-dimensional structure analysis of MAOA, overview; Homo sapiens [Upadhyay 2008c]
- no role of the Glu-X-Lys motif in stabilizing dimeric structures of MAOs, three-dimensional structure analysis of MAOB, overview; Homo sapiens [Upadhyay 2008c]
- peptide mapping, MALDI-TOF spectroscopic analysis, overview; Rattus norvegicus [Wang 2009b]
- structure-activity studies on wild-type and mutant enzymes, active site structure, overview; Homo sapiens [Wang 2009a]
- three-dimensional structure analysis of MAOA, overview; Rattus norvegicus [Upadhyay 2008c]
- three-dimensional structure analysis of MAOB, overview; Rattus norvegicus [Upadhyay 2008c]
- x * 58000, SDS-PAGE; Sus scrofa [Inagaki 1986]
- x * 58525, mass spectrometry, x * 60000, recombinant enzyme, SDS-PAGE; Danio rerio [Arslan 2010]
- x * 59001, sequence calculation; Cyprinus carpio [Sugimoto 2010]
- x * 59163, electrospray mass spectroscopy, including one covalent FAD, MAO-B; Homo sapiens [Newton-Vinson 2000]
- x * 60000, SDS-PAGE; Rattus norvegicus [Stadt 1982]
- x * 60000, SDS-PAGE, x * 59474, electrospray mass spectroscopy, including one covalent FAD, MAO-B; Homo sapiens [Newton-Vinson 2000]
- x * 60000, isoform MAO A, SDS-PAGE; Rattus norvegicus [Wang 2009b]
- x * 60000, recombinant MAO-A, SDS-PAGE; Rattus norvegicus [Wang 2009b]
- x * 60000-64000, SDS-PAGE; Homo sapiens [Weyler 1985]
- x * 60512, electrospray mass spectrometry; Homo sapiens [Li 2002]
- x * 60512, electrospray mass spectroscopy, including one covalent FAD, MAO-A; Homo sapiens [Li 2002]
- x * 64000, SDS-PAGE; Homo sapiens [Norstrand 1973]
- x * 65000, SDS-PAGE; Rattus norvegicus, Homo sapiens [McCauley 1978, Dittmann 2004]
- zMAO peptide mapping using tryptic digestion, overview; Danio rerio [Arslan 2010]
- dimer; Rattus norvegicus [Wang 2007]
- dimer (2 * 52000, SDS-PAGE, gel filtration chromatography with 6 M guanidine HCl as solvent); Bos taurus [Minamiura 1978]
- dimer (2 * 62000, SDS-PAGE in presence of mercaptoethanol); Bos taurus [Salach 1979]
- dimer (C-terminal transmembrane helix protruding from each monomer and anchoring the protein to the membrane); Homo sapiens [Binda 2004a]
- dimer (MAO B is 100% dimeric, whereas MAO A exist only fractionally to 50% in its dimeric form); Rattus norvegicus [Edmondson 2009]
- dimer (MAO-B is 100% dimeric, whereas MAO A exist only fractionally to 50% in its dimeric form); Homo sapiens [Edmondson 2009]
- dimer (MAOB exists entirely as dimer); Homo sapiens, Rattus norvegicus [Upadhyay 2008c]
- heterodimer (1 * 75000 + 1 * 65000, calculated from amino acid sequence); Narcissus tazetta [Cui 2013]
- heterotetramer (1 * 78000 + 1 * 58000 + 1 * 55000 + 1 * 32000, SDS-PAGE); Avena sativa [Zhang 2012]
- monomer; Homo sapiens [Wang 2007]
- monomer (1 * 60000, SDS-PAGE); Rattus norvegicus [Upadhyay 2008b]
- monomer (MAO A); Rattus norvegicus [Edmondson 2009]
- monomer (MAO-A); Homo sapiens [Edmondson 2009]
- monomer or dimer (MAOA is partly dimeric in the mitochondrial outer membrane and in octyl beta-D-glucopyranoside micelles); Homo sapiens, Rattus norvegicus [Upadhyay 2008c]
- tetramer (4 * 55000, SDS-PAGE); Aspergillus niger [Schilling 1995]

Molecular weight:
- 102000 Da (gel filtration); Sus scrofa [Tipton 1968]
- 115000 Da (gel filtration, lowest molecular weight determined, variations due to different states of aggregation); Sus scrofa [Oreland 1971]
- 120000 Da (calculation per FAD molecule); Sus scrofa [Tipton 1968]
- 135000 Da (gel filtration); Narcissus tazetta [Cui 2013]
- 146000 Da (calculation on basis of flavin content); Bos taurus [Salach 1979]
- 215000 Da (gel filtration); Aspergillus niger [Schilling 1995]
- 220000 Da (gel filtration); Avena sativa [Zhang 2012]
- 32000 Da (1 * 78000 + 1 * 58000 + 1 * 55000 + 1 * 32000, SDS-PAGE); Avena sativa [Zhang 2012]
- 52000 Da (2 * 52000, SDS-PAGE, gel filtration chromatography with 6 M guanidine HCl as solvent); Bos taurus [Minamiura 1978]
- 55000 Da (1 * 78000 + 1 * 58000 + 1 * 55000 + 1 * 32000, SDS-PAGE); Avena sativa [Zhang 2012]
- 55000 Da (4 * 55000, SDS-PAGE); Aspergillus niger [Schilling 1995]
- 58000 Da (1 * 78000 + 1 * 58000 + 1 * 55000 + 1 * 32000, SDS-PAGE); Avena sativa [Zhang 2012]
- 58000 Da (x * 58000, SDS-PAGE); Sus scrofa [Inagaki 1986]
- 58525 Da (x * 58525, mass spectrometry, x * 60000, recombinant enzyme, SDS-PAGE); Danio rerio [Arslan 2010]
- 59001 Da (x * 59001, sequence calculation); Cyprinus carpio [Sugimoto 2010]
- 59163 Da (x * 59163, electrospray mass spectroscopy, including one covalent FAD, MAO-B); Homo sapiens [Newton-Vinson 2000]
- 59230 Da (MALDI-TOF MS); Rattus norvegicus [Upadhyay 2008b]
- 59474 Da (x * 60000, SDS-PAGE, x * 59474, electrospray mass spectroscopy, including one covalent FAD, MAO-B); Homo sapiens [Newton-Vinson 2000]
- 60000 Da (1 * 60000, SDS-PAGE); Rattus norvegicus [Upadhyay 2008b]
- 60000 Da (x * 58525, mass spectrometry, x * 60000, recombinant enzyme, SDS-PAGE); Danio rerio [Arslan 2010]
- 60000 Da (x * 60000, SDS-PAGE); Rattus norvegicus [Stadt 1982]
- 60000 Da (x * 60000, SDS-PAGE, x * 59474, electrospray mass spectroscopy, including one covalent FAD, MAO-B); Homo sapiens [Newton-Vinson 2000]
- 60000 Da (x * 60000, isoform MAO A, SDS-PAGE); Rattus norvegicus [Wang 2009b]
- 60000 Da (x * 60000, recombinant MAO-A, SDS-PAGE); Rattus norvegicus [Wang 2009b]
- 60512 Da (x * 60512, electrospray mass spectrometry); Homo sapiens [Li 2002]
- 60512 Da (x * 60512, electrospray mass spectroscopy, including one covalent FAD, MAO-A); Homo sapiens [Li 2002]
- 62000 Da (2 * 62000, SDS-PAGE in presence of mercaptoethanol); Bos taurus [Salach 1979]
- 64000 Da (x * 64000, SDS-PAGE); Homo sapiens [Norstrand 1973]
- 65000 Da (1 * 75000 + 1 * 65000, calculated from amino acid sequence); Narcissus tazetta [Cui 2013]
- 65000 Da (x * 65000, SDS-PAGE); Rattus norvegicus, Homo sapiens [McCauley 1978, Dittmann 2004]
- 75000 Da (1 * 75000 + 1 * 65000, calculated from amino acid sequence); Narcissus tazetta [Cui 2013]
- 78000 Da (1 * 78000 + 1 * 58000 + 1 * 55000 + 1 * 32000, SDS-PAGE); Avena sativa [Zhang 2012]

pH optimum:
- pH dependence of steady-state kinetics, overview; Homo sapiens [Dunn 2008]
- pH-value for optimal deamination by a membrane-bound preparation of enzyme was dependent of the concentration of the amine employed; Homo sapiens [Roth 1980]
- 7; Avena sativa, Narcissus tazetta [Zhang 2012, Cui 2013]
- 7 (assay at); Homo sapiens [Ramsay 2011]
- 7.4; Homo sapiens [Hu 2010]
- 7.4 (assay at); Papio sp., Homo sapiens, Mesocricetus auratus, Mus musculus, Rattus norvegicus, Danio rerio [Prins 2009, van Diermen 2009, Adjou 2008, Saidemberg 2009, Shen 2010, Manley-King 2009, Luehr 2010, Shi 2010, Prins 2010, Maccioni 2010, Herraiz 2010, BRENDA reference 712076, Chimenti 2009b, Pisani 2009, Arslan 2010, McDonald 2010]
- 7.5 (assay at); Homo sapiens, Rattus norvegicus [Binda 2008, Wang 2009b, Luehr 2010]
- 7.6 (assay at); Rattus norvegicus [Goekhan-Kelekci 2009]
- 7.75 (soluble enzyme); Homo sapiens [Roth 1980]
- 8; Homo sapiens [Edmondson 2004]
- 8 (purified enzyme); Bos taurus [Pohl 1983]
- 8-10 (phosphatidylcholine-treated enzyme); Bos taurus [Pohl 1983]
- 8-9 (purified enzyme); Sus scrofa [Inagaki 1986]
- 8.5; Bos taurus [Erwin 1967]
- 8.7; Homo sapiens [Norstrand 1973]
- 8.7 (tyramine as substrate); Sus scrofa [Oreland 1971]
- 9.2 (benzylamine as substrate); Sus scrofa [Oreland 1971]
- 9.5; Rattus norvegicus [Houslay 1974]

pH range:
- lability increased at pH-values greater than 10; Rattus norvegicus [Houslay 1974]
- 5.5-11.8 (no activity below and above); Homo sapiens [Norstrand 1973]
- 6-8; Narcissus tazetta [Cui 2013]
- 6.5-9.5; Homo sapiens [Dunn 2008]
- 7-11 (about 50% of activity maximum at pH 7 and 11); Sus scrofa [Oreland 1971]
- 7.5-10 (about 50% of activity maximum at pH 7.5 and 10); Homo sapiens [Norstrand 1973]

Temperature optimum:
- 20 °C (assay at); Homo sapiens [Dunn 2008]
- 25 °C (assay at); Rattus norvegicus, Danio rerio [Wang 2009b, Luehr 2010, Arslan 2010]
- 30 °C (assay at); Homo sapiens, Rattus norvegicus [Dennick 1977, Ramsay 2011, McDonald 2010]
- 37 °C (assay at); Bos taurus, Papio sp., Homo sapiens, Mesocricetus auratus, Mus musculus, Rattus norvegicus [Erwin 1967, Prins 2009, van Diermen 2009, Adjou 2008, Saidemberg 2009, Shen 2010, Manley-King 2009, Goekhan-Kelekci 2009, Luehr 2010, Shi 2010, Prins 2010, Maccioni 2010, BRENDA reference 712076, Hu 2010, Chimenti 2009b]
- 50 °C; Avena sativa [Zhang 2012]

Temperature range:
- temperature-dependencies of enzyme activity of purified and lipid-treated enzyme; Bos taurus [Pohl 1983]

pI:
- 6.3 (isoelectric focusing); Avena sativa [Zhang 2012]

Thermal stability:
- stable for at least 120 min without losing activity; Homo sapiens, Rattus norvegicus [Wang 2007]
- 15 °C (below, enzyme expressed in Saccharomyces cerevisiae, 60 min stable); Homo sapiens [Li 2002]
- 20 °C (enzyme expressed in Pichia pastoris, 60 min stable); Homo sapiens [Li 2002]
- 20 °C (enzyme expressed in Saccharomyces cerevisiae, 60 min 15% loss of activity); Homo sapiens [Li 2002]
- 25 °C (120 min, MAO-A retains 40% of its activity); Homo sapiens [Wang 2007]
- 25 °C (120 min, MAO-A retains 90% of its activity); Rattus norvegicus [Wang 2007]
- 25 °C (enzyme expressed in Pichia pastoris, 60 min, 8% loss of activity); Homo sapiens [Li 2002]
- 25 °C (enzyme expressed in Saccharomyces cerevisiae, 60 min 50% loss of activity); Homo sapiens [Li 2002]
- 25 °C (purified recombinant MAO-A, 120 min, loss of 10% activity); Rattus norvegicus [Wang 2009b]
- 30 °C (120 min, MAO-A retains 20% of its activity); Homo sapiens [Wang 2007]
- 30 °C (120 min, MAO-A retains 80% of its activity); Rattus norvegicus [Wang 2007]
- 30 °C (enzyme expressed in Pichia pastoris, 60 min, 60% loss of activity); Homo sapiens [Li 2002]
- 30 °C (enzyme expressed in Saccharomyces cerevisiae, 60 min 80% loss of activity); Homo sapiens [Li 2002]
- 30 °C (isoform MAO A remains fully active when incubated at 0°C for 120 minutes. At 25°C, only 10% of isoform MAO A activity is lost after 120 min incubation. The enzyme retains about 80% catalytic activity after incubation at 30°C for 120 min); Rattus norvegicus [Wang 2009b]
- 30 °C (purified recombinant MAO-A, 120 min, loss of 20% activity); Rattus norvegicus [Wang 2009b]
- 37-80 °C (the purified enzyme retains its activity at temperatures up to 50°C, but loses activity quickly after 10 min incubation at temperaturesabove 50°C); Avena sativa [Zhang 2012]
- 50-80 °C (the purified enzyme retains its activity at temperatures up to 70°C but loses activity quickly after pre-incubation at temperatures of 75°C (less than 50%) and higher); Narcissus tazetta [Cui 2013]

Stability:
- 50% glycerol stabilize the enzyme; Rattus norvegicus [Wang 2009b]
- membranes containing human MAO-A can be immobilized in an immobilized artificial stationary phase with retention of enzymatic activity; Homo sapiens [Markoglou 2004]
- membranes containing human MAO-B can be immobilized in an immobilized artificial stationary phase with retention of enzymatic activity; Homo sapiens [Markoglou 2004]
- wild-type enzyme is resistant to trypsin treatment, mutant enzyms Y403A, Y407A and Y410A are sensitive; Rattus norvegicus [Ma 2002]

Storage:
- -20°C, in 50% glycerol v/v for up to 5 months without measurable loss of activity; Homo sapiens [Li 2002]
- -20°C, stable for several weeks; Aspergillus niger [Schilling 1995]
- 30°C, 8 h, 30% of initial activity of Ala-mutated enzyme, in the presence of 0.005 mM FAD 70% of activity; Rattus norvegicus [Hiro 1996]
- 30°C, 8 h, no decrease in activity of wild-type enzyme; Rattus norvegicus [Hiro 1996]
- 4°C, enzyme desalted by G-25 gel filtration, stable for 30 days; Homo sapiens [Li 2002]
- considerable stability to handling and storage, MAO-B; Homo sapiens [Newton-Vinson 2000]
- frozen ammonium sulfate precipitate dissolved in 0.1 M phosphate buffer, pH 7.4, 50% loss of activity after 2 months; Homo sapiens [Norstrand 1973]

Oxidation stability:
- treatment with chemical agents (e.g. oxidizing agents) induce appearance of ability to catalyze hydrolytic deamination of AMP, ADP and ATP; Bos taurus [Akopyan 1972]
- under certain experimental conditions e.g. preincubation with Cu2+, treatment with oxidized oleic acid reversible qualitative alterations in catalytic properties occur, e.g. decrease in monoamine oxidase activity and appearance of ability to deaminate some nitrogenous compounds such as histamine, putrescine, cadaverine, lysine, AMP; Rattus norvegicus [Veryovkina 1972]

Organic solvents:
- 1-O-n-octyl-beta-D-glucopyranoside, solubilizes enzyme without dramatically altering the lipid microenviroment, a state analogous to the native species; Homo sapiens [Pearce 1983]
- when enzyme liberated by methyl ethyl ketone extraction Km about 3times lower than that for enzyme bound to the mitochondria or solubilzed by Triton X-100; Sus scrofa [Oreland 1971]
- 2-mercaptoethanol (enzyme very stable in the presence of mercaptoethanol and low concentrations of detergents such as Triton X-100 or cholate); Bos taurus [Minamiura 1978]
- deoxycholate; Bos taurus [Pohl 1983]
- deoxycholate (optimal extraction); Bos taurus [Dugal 1977]
- Triton X-100; Bos taurus [Minamiura 1978]
- Triton X-100 (disintegrates the lipid-enzyme cluster to the smallest active units); Bos taurus [Pohl 1983]
- Triton X-100 (solubilization of MAO-A and MAO-B alters the energies of activation and Km for a number of substrates); Homo sapiens [Roth 1980]

Crystal structure:
- crystal structures of human MAO B in complex with the three inhibitors (safinamide, 7-(3-chlorobenzyloxy)-4-(methylamino)methylcoumarin or 7-(3-chlorobenzyloxy)-4-carboxaldehydecoumarin) reveal that they all bind noncovalently to the enzyme; Homo sapiens [Binda 2007]
- hanging drop vapour diffusion method, crystal structure of the enzyme complexed with the specific inhibitor, clorgyline, at 3.2 A resolution; Rattus norvegicus [Ma 2004b]
- hanging drop vapour-diffusion method at 277K with a reservoir containing 12% w/v polyethylene glycol 2000 monomethylether, 100 mM sodium acetate, 100 mM sodium phosphate buffer, pH 6.2, and 26% v/v glycerol. Enzyme complexed with clorgyline, 3.2 A resolution, crystals belong to the space group P4(3)2(1)2, with unit-cell parameters a = b = 158.2, c = 258.4 A; Rattus norvegicus [Ma 2004a]
- MAO A, X-ray diffraction structure determination at 3.3 A resolution. The dimer structure of rat MAO A is more readily crystallized than its monomeric form; Rattus norvegicus [Edmondson 2009]
- MAO-A, X-ray diffraction structure determination at 2.2 A resolution. MAO-B in complex with a range of inhibitors, X-ray diffraction structure determination at 1.65 A resolution. The human MAO-A monomer species is more likely to crystallize than its dimeric form; Homo sapiens [Edmondson 2009]
- sitting-drop vapor diffusion method, crystal structures of MAO B in complex with trans,trans-farnesol and that of the I199F MAO B mutant protein; Homo sapiens [Hubalek 2005]
- sitting-drop vapor diffusion method, mutant enzymes Y435H, Y435F, Y435L, Y435W and wild-type enzyme in complex with p-nitrobenzylamine; Homo sapiens [Li 2006]
- sitting-drop vapour diffusion method,1.7 A structure of the reversible isatin-MAO-B complex, 2.3 A structure of the 1,4-diphenyl-2-butene-MAO-B complex, 2.2 A structure of the tranylcypromine-MAO B complex, 2.4 A structure of the N-(2-aminoethyl)-p-chlorobenzamide-MAO-B complex, 3.1 A structure of the lauryldimethylamine N-oxide-MAO-B complex; Homo sapiens [Binda 2003]
- sitting-drop vapour diffusion method. Crystal structures of MAO B in complex with four of the N-propargylaminoindane class of MAO B inhibitors, rasagiline, N-propargyl-1(S)-aminoindane, 6-hydroxy-N-propargyl-1(R)-aminoindane, and N-methyl-N-propargyl-1(R)-aminoindane are determined at a resolution of better than 2.1 A. Rasagiline, 6-hydroxy-N-propargyl-1(R)-aminoindane, and N-methyl-N-propargyl-1(R)-aminoindane adopt essentially the same conformation with the extended propargyl chain covalently bound to the flavin and the indane ring located in the rear of the substrate cavity. N-propargyl-1(S)-aminoindane binds with the indane ring in a flipped conformation with respect to the other inhibitors, which causes a slight movement of the Tyr326 side chain; Homo sapiens [Binda 2004b]
- three-dimensional structure of the enzyme in complex with different reversible (isatin, 1,4-diphenyl-2-butene) and irreversible inhibitors (pargyline, N-(2,aminoethyl)-p-chlorobenzamide, and trans-2-phenylcyclopropylamine), up to 1.7 A resolution; Homo sapiens [Edmondson 2004]
- using 12% (w/v) polyethylene glycol 4000, 100 mM N-(2-acetamido)-2-iminodiacetic acid buffer pH 6.5, and 70 mM lithium sulfate; Homo sapiens [Milczek 2011]
- vapour diffusion method at 4°C with a precipitant solution consisting of 12% w/v PEG 4000, 100 mM N-(2-acetamido)-2-iminodiacetic acid, pH 6.5, 70 mM lithium sulfate. Determination of structure at 3 A resolution; Homo sapiens [Binda 2002]

References:
[Schilling 1995] Schilling, B.; Lerch, K. Amine oxidases from Aspergillus niger: identification of a novel flavin-dependent enzyme (1995), Biochim. Biophys. Acta, 1243, 529-537.
[Erwin 1967] Erwin, V.G.; Hellerman, L. Mitochondrial monoamine oxidase. I. Purification and characterization of the bovine kidney enzyme (1967), J. Biol. Chem., 242, 4230-4238.
[Tipton 1968] Tipton, K.F. The prosthetic groups of pig brain mitochondrial monoamine oxidase (1968), Biochim. Biophys. Acta, 159, 451-459.
[Newton-Vinson 2000] Newton-Vinson, P.; Hubalek, F.; Edmondson, D.E. High-level expression of human liver monoamine oxidase B in Pichia pastoris (2000), Protein Expr. Purif., 20, 334-345.
[Li 2002] Li, M.; Hubalek, F.; Newton-Vinson, P.; Edmondson, D.E. High-level expression of human liver monoamine oxidase A in Pichia pastoris: comparison with the enzyme expressed in Saccharomyces cerevisiae (2002), Protein Expr. Purif., 24, 152-162.
[Nandigama 2001] Nandigama, R.K.; Miller, J.R.; Edmondson, D.E. Loss of serotonin oxidation as a component of the altered substrate specificity in the Y444F mutant of recombinant human liver MAO A (2001), Biochemistry, 40, 14839-14846.
[Ma 2002] Ma, J.; Ito, A. Tyrosine residues near the FAD binding site are critical for FAD binding and for the maintenance of the stable and active conformation of rat monoamine oxidase A (2002), J. Biochem., 131, 107-111.
[Oreland 1971] Oreland, L. Purification and properties of pig liver mitochondrial monoamine oxidase (1971), Arch. Biochem. Biophys., 146, 410-412.
[Veryovkina 1972] Veryovkina, L.V.; Samed, M.M.A.; Gorkin, V.Z. Mitochondrial monoamine oxidase of rat liver: reversible qualitative alterations in catalytic properties (1972), Biochim. Biophys. Acta, 258, 56-70.
[Houslay 1974] Houslay, M.D.; Tipton, K.F. A kinetic evaluation of monoamine oxidase activity in rat liver mitochondrial outer membranes (1974), Biochem. J., 139, 645-652.
[Akopyan 1972] Akopyan, Z.I.; Kulygina, A.A.; Terzeman, I.I.; Gorkin, V.Z. Induced appearance of adenylate-deaminating activity in highly purified bovine liver mitochondrial monoamine oxidase (1972), Biochim. Biophys. Acta, 289, 44-56.
[Norstrand 1973] Norstrand, I.F.; Glantz, M.D. Purification and properties of human liver monoamine oxidase (1973), Arch. Biochem. Biophys., 158, 1-11.
[Dennick 1977] Dennick, R.G.; Mayer, R.J. Purification and immunochemical characterization of monoamine oxidase from rat and human liver (1977), Biochem. J., 161, 167-174.
[Pearce 1983] Pearce, L.B.; Roth, J.A. Human brain monoamine oxidase: solubilization and kinetics of inhibition by octylglucoside (1983), Arch. Biochem. Biophys., 224, 464-472.
[Stadt 1982] Stadt, M.A.; Banks, P.A.; Kobes, R.D. Purification of rat liver monoamine oxidase by octyl glucoside extraction and reconstitution (1982), Arch. Biochem. Biophys., 214, 223-230.
[Weyler 1985] Weyler, W.; Salach, J.I. Purification and properties of mitochondrial monoamine oxidase type A from human placenta (1985), J. Biol. Chem., 260, 13199-13207.
[McCauley 1978] McCauley, R. Properties of a monoamine oxidase from rat liver mitochondrial outer membranes (1978), Arch. Biochem. Biophys., 189, 8-13.
[Inagaki 1986] Inagaki, T.; Rao, N.A.; Yagi, K. Modulation by phospholipids of the activity of monoamine oxidase purified from pig liver (1986), J. Biochem., 100, 597-603.
[Pohl 1983] Pohl, B.; Schmidt, W. Comparative studies of purified and reconstituted monoamine oxidase from bovine liver mitochondria (1983), Biochim. Biophys. Acta, 731, 338-345.
[Dugal 1977] Dugal, B.S. Localization, purification and substrate specificity of monoamine oxidase (1977), Biochim. Biophys. Acta, 480, 56-69.
[Roth 1980] Roth, J.A.; Eddy, B.J. Kinetic properties of membrane-bound and Triton X-100-solubilized human brain monoamine oxidase (1980), Arch. Biochem. Biophys., 205, 260-266.
[Salach 1979] Salach, J.I. Monoamine oxidase from beef liver mitochondria: simplified isolation procedure, properties, and determination of its cysteinyl flavin content (1979), Arch. Biochem. Biophys., 192, 128-137.
[Minamiura 1978] Minamiura, N.; Yasunobu, K.T. Bovine liver monoamine oxidase. A modified purification procedure and preliminary evidence for two subunits and one FAD (1978), Arch. Biochem. Biophys., 189, 481-489.
[Hiro 1996] Hiro, I.; Tsugeno, Y.; Hirashiki, I.; Ogata, F.; Ito, A. Characterization of rat monoamine oxidase A with noncovalently-bound FAD expressed in yeast cells (1996), J. Biochem., 120, 759-765.
[Ma 2004a] Ma, J.; Kubota, F.; Yoshimura, M.; Yamashita, E.; Nakagawa, A.; Ito, A.; Tsukihara, T. Crystallization and preliminary crystallographic analysis of rat monoamine oxidase A complexed with clorgyline (2004), Acta Crystallogr. Sect. D, 60, 317-319.
[Edmondson 2004] Edmondson, D.E.; Mattevi, A.; Binda, C.; Li, M.; Hubalek, F. Structure and mechanism of monoamine oxidase (2004), Curr. Med. Chem., 11, 1983-1993.
[Binda 2004a] Binda, C.; Hubalek, F.; Li, M.; Edmondson, D.E.; Mattevi, A. Crystal structure of human monoamine oxidase B, a drug target enzyme monotopically inserted into the mitochondrial outer membrane (2004), FEBS Lett., 564, 225-228.
[Geha 2002] Geha, R.M.; Chen, K.; Wouters, J.; Ooms, F.; Shih, J.C. Analysis of conserved active site residues in monoamine oxidase A and B and their three-dimensional molecular modeling (2002), J. Biol. Chem., 277, 17209-17216.
[Markoglou 2004] Markoglou, N.; Hsuesh, R.; Wainer, I.W. Immobilized enzyme reactors based upon the flavoenzymes monoamine oxidase A and B (2004), J. Chromatogr. B, 804, 295-302.
[Binda 2004b] Binda, C.; Hubalek, F.; Li, M.; Herzig, Y.; Sterling, J.; Edmondson, D.E.; Mattevi, A. Crystal structures of monoamine oxidase B in complex with four inhibitors of the N-propargylaminoindan class (2004), J. Med. Chem., 47, 1767-1774.
[Ma 2004b] Ma, J.; Yoshimura, M.; Yamashita, E.; Nakagawa, A.; Ito, A.; Tsukihara, T. Structure of rat monoamine oxidase A and its specific recognitions for substrates and inhibitors (2004), J. Mol. Biol., 338, 103-114.
[Binda 2002] Binda, C.; Newton-Vinson, P.; Hubalek, F.; Edmondson, D.E.; Mattevi, A. Structure of human monoamine oxidase B, a drug target for the treatment of neurological disorders (2002), Nat. Struct. Biol., 9, 22-26.
[Dittmann 2004] Dittmann, K.; Riese, U.; Hamburger, M. HPLC-based bioactivity profiling of plant extracts: a kinetic assay for the identification of monoamine oxidase-A inhibitors using human recombinant monoamine oxidase-A (2004), Phytochemistry, 65, 2885-2891.
[Binda 2003] Binda, C.; Li, M.; Hubalek, F.; Restelli, N.; Edmondson, D.E.; Mattevi, A. Insights into the mode of inhibition of human mitochondrial monoamine oxidase B from high-resolution crystal structures (2003), Proc. Natl. Acad. Sci. USA, 100, 9750-9755.
[Li 2006] Li, M.; Binda, C.; Mattevi, A.; Edmondson, D.E. Functional role of the "aromatic cage" in human monoamine oxidase B: structures and catalytic properties of Tyr435 mutant proteins (2006), Biochemistry, 45, 4775-4784.
[Hubalek 2005] Hubalek, F.; Binda, C.; Khalil, A.; Li, M.; Mattevi, A.; Castagnoli, N.; Edmondson, D.E. Demonstration of isoleucine 199 as a structural determinant for the selective inhibition of human monoamine oxidase B by specific reversible inhibitors (2005), J. Biol. Chem., 280, 15761-15766.
[Binda 2007] Binda, C.; Wang, J.; Pisani, L.; Caccia, C.; Carotti, A.; Salvati, P.; Edmondson, D.E.; Mattevi, A. Structures of human monoamine oxidase B complexes with selective noncovalent inhibitors: safinamide and coumarin analogs (2007), J. Med. Chem., 50, 5848-5852.
[Wang 2007] Wang, J.; Edmondson, D.E. Do monomeric vs dimeric forms of MAO-A make a difference? A direct comparison of the catalytic properties of rat and human MAO-As (2007), J. Neural Transm., 114, 721-724.
[Upadhyay 2008b] Upadhyay, A.K.; Edmondson, D.E. Characterization of detergent purified recombinant rat liver monoamine oxidase B expressed in Pichia pastoris (2008), Protein Expr. Purif., 59, 349-356.
[Upadhyay 2008c] Upadhyay, A.K.; Borbat, P.P.; Wang, J.; Freed, J.H.; Edmondson, D.E. Determination of the oligomeric states of human and rat monoamine oxidases in the outer mitochondrial membrane and octyl beta-D-glucopyranoside micelles using pulsed dipolar electron spin resonance spectroscopy (2008), Biochemistry, 47, 1554-1566.
[Binda 2008] Binda, C.; Wang, J.; Li, M.; Hubalek, F.; Mattevi, A.; Edmondson, D.E. Structural and mechanistic studies of arylalkylhydrazine inhibition of human monoamine oxidases A and B (2008), Biochemistry, 47, 5616-5625.
[Gooden 2008] Gooden, D.M.; Schmidt, D.M.; Pollock, J.A.; Kabadi, A.M.; McCafferty, D.G. Facile synthesis of substituted trans-2-arylcyclopropylamine inhibitors of the human histone demethylase LSD1 and monoamine oxidases A and B (2008), Bioorg. Med. Chem. Lett., 18, 3047-3051.
[Prins 2009] Prins, L.H.; Petzer, J.P.; Malan, S.F. Synthesis and in vitro evaluation of pteridine analogues as monoamine oxidase B and nitric oxide synthase inhibitors (2009), Bioorg. Med. Chem., 17, 7523-7530.
[Dunn 2008] Dunn, R.V.; Marshall, K.R.; Munro, A.W.; Scrutton, N.S. The pH dependence of kinetic isotope effects in monoamine oxidase A indicates stabilization of the neutral amine in the enzyme-substrate complex (2008), FEBS J., 275, 3850-3858.
[Wang 2009a] Wang, J.; Harris, J.; Mousseau, D.D.; Edmondson, D.E. Mutagenic probes of the role of Ser209 on the cavity shaping loop of human monoamine oxidase A (2009), FEBS J., 276, 4569-4581.
[van Diermen 2009] van Diermen, D.; Marston, A.; Bravo, J.; Reist, M.; Carrupt, P.A.; Hostettmann, K. Monoamine oxidase inhibition by Rhodiola rosea L. roots (2009), J. Ethnopharmacol., 122, 397-401.
[Adjou 2008] Adjou, K.T.; Dilda, P.; Aumond, P.; Gueddari, S.; Deslys, J.P.; Dormont, D.; Seman, M. Increase of monoamine oxidase-B activity in the brain of scrapie-infected hamsters (2008), Neurochem. Int., 52, 1416-1421.
[Wang 2009b] Wang, J.; Edmondson, D.E. High-level expression and purification of rat monoamine oxidase A (MAO A) in Pichia pastoris: comparison with human MAO A (2009), Protein Expr. Purif., 70, 211-217.
[Saidemberg 2009] Saidemberg, D.M.; Ferreira, M.A.; Takahashi, T.N.; Gomes, P.C.; Cesar-Tognoli, L.M.; da Silva-Filho, L.C.; Tormena, C.F.; da Silva, G.V.; Palma, M.S. Monoamine oxidase inhibitory activities of indolylalkaloid toxins from the venom of the colonial spider Parawixia bistriata: functional characterization of PwTX-I (2009), Toxicon, 54, 717-724.
[Shen 2010] Shen, H.W.; Wu, C.; Jiang, X.L.; Yu, A.M. Effects of monoamine oxidase inhibitor and cytochrome P450 2D6 status on 5-methoxy-N,N-dimethyltryptamine metabolism and pharmacokinetics (2010), Biochem. Pharmacol., 80, 122-128.
[Edmondson 2009] Edmondson, D.E.; Binda, C.; Wang, J.; Upadhyay, A.K.; Mattevi, A. Molecular and mechanistic properties of the membrane-bound mitochondrial monoamine oxidases (2009), Biochemistry, 48, 4220-4230.
[Manley-King 2009] Manley-King, C.I.; TerreBlanche, G.; Castagnoli, N.; Bergh, J.J.; Petzer, J.P. Inhibition of monoamine oxidase B by N-methyl-2-phenylmaleimides (2009), Bioorg. Med. Chem., 17, 3104-3110.
[Goekhan-Kelekci 2009] Goekhan-Kelekci, N.; Simsek, O.O.; Ercan, A.; Yelekci, K.; Sahin, Z.S.; I?ik, S.; Ucar, G.; Bilgin, A.A. Synthesis and molecular modeling of some novel hexahydroindazole derivatives as potent monoamine oxidase inhibitors (2009), Bioorg. Med. Chem., 17, 6761-6772.
[Luehr 2010] Luehr, S.; Vilches-Herrera, M.; Fierro, A.; Ramsay, R.R.; Edmondson, D.E.; Reyes-Parada, M.; Cassels, B.K.; Iturriaga-Vasquez, P. 2-Arylthiomorpholine derivatives as potent and selective monoamine oxidase B inhibitors (2010), Bioorg. Med. Chem., 18, 1388-1395.
[Shi 2010] Shi, L.; Yang, Y.; Li, Z.L.; Zhu, Z.W.; Liu, C.H.; Zhu, H.L. Design of novel nicotinamides as potent and selective monoamine oxidase a inhibitors (2010), Bioorg. Med. Chem., 18, 1659-1664.
[Sugimoto 2010] Sugimoto, H.; Taguchi, Y.D.; Shibata, K.; Kinemuchi, H. Molecular characteristics of a single and novel form of carp (Cyprinus carpio) monoamine oxidase (2010), Comp. Biochem. Physiol. B, 155, 266-271.
[Prins 2010] Prins, L.H.; Petzer, J.P.; Malan, S.F. Inhibition of monoamine oxidase by indole and benzofuran derivatives (2010), Eur. J. Med. Chem., 45, 4458-4466.
[Maccioni 2010] Maccioni, E.; Alcaro, S.; Orallo, F.; Cardia, M.C.; Distinto, S.; Costa, G.; Yanez, M.; Sanna, M.L.; Vigo, S.; Meleddu, R.; Secci, D. Synthesis of new 3-aryl-4,5-dihydropyrazole-1-carbothioamide derivatives. An investigation on their ability to inhibit monoamine oxidase (2010), Eur. J. Med. Chem., 45, 4490-4498.
[Herraiz 2010] Herraiz, T.; Gonzalez, D.; Ancin-Azpilicueta, C.; Aran, V.J.; Guillen, H. beta-Carboline alkaloids in Peganum harmala and inhibition of human monoamine oxidase (MAO) (2010), Food Chem. Toxicol., 48, 839-845.
[BRENDA reference 712076] BRENDA reference 712076 
[Hu 2010] Hu, K.; Zhang, L.; Li, X.; Zhao, S. Rapid screening of monoamine oxidase B inhibitors in natural extracts by capillary electrophoresis after enzymatic reaction at capillary inlet (2010), J. Chromatogr. B, 878, 3156-3160.
[Chimenti 2009b] Chimenti, F.; Fioravanti, R.; Bolasco, A.; Chimenti, P.; Secci, D.; Rossi, F.; Yanez, M.; Orallo, F.; Ortuso, F.; Alcaro, S. Chalcones: a valid scaffold for monoamine oxidases inhibitors (2009), J. Med. Chem., 52, 2818-2824.
[Pisani 2009] Pisani, L.; Muncipinto, G.; Miscioscia, T.F.; Nicolotti, O.; Leonetti, F.; Catto, M.; Caccia, C.; Salvati, P.; Soto-Otero, R.; Mendez-Alvarez, E.; Passeleu, C.; Carotti, A. Discovery of a novel class of potent coumarin monoamine oxidase B inhibitors: development and biopharmacological profiling of 7-[(3-chlorobenzyl)oxy]-4-[(methylamino)methyl]-2H-chromen-2-one methanesulfonate (NW-1772) as a highly potent, selective, revers (2009), J. Med. Chem., 52, 6685-6706.
[Arslan 2010] Arslan, B.K.; Edmondson, D.E. Expression of zebrafish (Danio rerio) monoamine oxidase (MAO) in Pichia pastoris: purification and comparison with human MAO A and MAO B (2010), Protein Expr. Purif., 70, 290-297.
[Ramsay 2011] Ramsay, R.R.; Olivieri, A.; Holt, A. An improved approach to steady-state analysis of monoamine oxidases (2011), J. Neural Transm., 118, 1003-1019.
[McDonald 2010] McDonald, G.R.; Olivieri, A.; Ramsay, R.R.;, Holt, A. On the formation and nature of the imidazoline I2 binding site on human monoamine oxidase-B (2010), Pharmacol. Res., 62, 475-488.
[Zhang 2012] Zhang, Y.; Livingstone, J.; Hirasawa, E. Purification and characterisation of monoamine oxidase from Avena sativa (2012), Acta Physiol. Plant., 34, 1411-1419.
[Cui 2013] Cui, Z.; Zhang, Y.; Inoue, H.; Yogo, S.; Hirasawa, E. Purification and molecular analysis of a monoamine oxidase isolated from Narcissus tazetta (2013), Biosci. Biotechnol. Biochem., 77, 1728-1733.
[Milczek 2011] Milczek, E.M.; Binda, C.; Rovida, S.; Mattevi, A.; Edmondson, D.E. The gating residues Ile199 and Tyr326 in human monoamine oxidase B function in substrate and inhibitor recognition (2011), FEBS J., 278, 4860-4869.